yybP-ykoY regulon
Thermus aquaticus Y51MC23, RegPrecise 3

Regulator family: RF00080
Regulog: yybP-ykoY - Deinococcus-Thermus
Regulator type: RNA regulatory element
Size: 3 genes in 2 operons
Method: comparative genomics reconstruction; positions are relative to the first gene's start codon

Regulated operons:
Operon yugP-TaqDRAFT_5379
  Element: TATAAAGGCCTCTGG... at -151 (score 50.8)
  yugP (TaqDRAFT_5380): Zn-dependent protease-like protein
  TaqDRAFT_5379: Hypothetical conserved protein
Operon ykoY
  Element: AGAATGGCGGTGGTT... at -132 (score 40.2)
  ykoY (TaqDRAFT_4462): Membrane protein TerC, possibly involved in tellurium resistance
